MNXR112645: R09208

Reaction: CO2 (MNXM13) + 5-Chrysenecarboxylate (MNXM14858) = 4,5-Chrysenedicarboxylate (MNXM8136)
Mass and charge balanced.
Compounds:
- CO2 (MNXM13; chebi:16526), CO2, charge 0, SMILES O=C=O
- 5-Chrysenecarboxylate (MNXM14858; chebi:81633), C19H12O2, charge 0, SMILES O=C(O)C1=CC2=C(C=CC=C2)C2=CC=C3C=CC=CC3=C12
- 4,5-Chrysenedicarboxylate (MNXM8136; chebi:81628), C20H12O4, charge 0, SMILES O=C(O)C1=CC=CC2=C1C1=C(C(=O)O)C=C3C=CC=CC3=C1C=C2
EC numbers: 4.1.1.-

The same reaction in each source database:
- KEGG R09208: 4,5-Chrysenedicarboxylate <=> 5-Chrysenecarboxylate + CO2
- ModelSEED rxn16070 (R09208): H+ + 4,5-Chrysenedicarboxylate = CO2 + 5-Chrysenecarboxylate
